Organism: Actinobacillus pleuropneumoniae serotype 3 (strain JL03)

Sub-pathway: carbamoyl phosphate from L-arginine
Step 2 of 2: Ornithine carbamoyltransferase, gene arcB (APJL_1331), UniProt B0BQQ2, EC 2.1.3.3
  carbamoyl phosphate + L-ornithine = L-citrulline + phosphate + H(+) [RHEA:19513]
  Location: Cytoplasm
  Evidence for the pathway: by sequence model

Pathway: L-arginine degradation via ADI pathway (amino-acid degradation) in Actinobacillus pleuropneumoniae serotype 3 (strain JL03).
